Pathway figure: Fatty acid biosynthetic pathway in plants
Paper: Biological Importance of Cotton By-Products Relative to Chemical Constituents of the Cotton Plant. Mary A. Egbuta, et al. Molecules. 2017 Jan;22(1):93. PMC6155835, Figure 17
